Operon: ghxP
Organism: Escherichia coli K-12 MG1655
Source: RegulonDB 14.5
Location: 4278479-4279828, forward strand
Promoter sequences: the transcription start is the capital letter

Genes in order:
1. ghxP (b4064): guanine/hypoxanthine transporter GhxP

Transcription units:
- ghxP, from promoter ghxPp, start -158 from ghxP, sequence agaaaaaagcagcaaacttcggttgaaaaagccgctatgatcgccggataatcgtttgctTtttttaccacccgttttgta. Weak evidence.
